Reactions and enzymes of one metabolic pathway
1. S-adenosyl-L-methionine + ethanolamine phosphate = S-adenosyl-L-homocysteine + N-methylethanolamine phosphate
   enzyme: phosphoethanolamine N-methyltransferase (EC 2.1.1.103) [Arabidopsis thaliana NMT1, NMT2, NMT3]
   note: natural substrates
   ids: KEGG R02037; MetaCyc 2.1.1.103-RXN; SABIO-RK 2059; BRENDA BR43862
2. S-adenosyl-L-methionine + 2-(methylamino)ethyl phosphate = S-adenosyl-L-homocysteine + 2-(dimethylamino)ethyl phosphate
   enzyme: phosphoethanolamine N-methyltransferase (EC 2.1.1.103) [Arabidopsis thaliana NMT1, NMT2, NMT3]
   note: natural substrates
   ids: KEGG R06868; MetaCyc RXN-5642; BRENDA BS319571
3. S-adenosyl-L-methionine + phosphodimethylethanolamine = S-adenosyl-L-homocysteine + phosphocholine
   enzyme: phosphoethanolamine N-methyltransferase (EC 2.1.1.103) [Arabidopsis thaliana NMT1, NMT2, NMT3]
   note: natural substrates
   ids: KEGG R06869; MetaCyc RXN-5643; SABIO-RK 6444; BRENDA BS319572
4. CTP + phosphocholine = diphosphate + CDP-choline
   enzyme: choline-phosphate cytidylyltransferase (EC 2.7.7.15) [Homo sapiens PCYT1A, PCYT1B; Mus musculus Pcyt1a, Pcyt1b; Saccharomyces cerevisiae S288C PCT1; Arabidopsis thaliana CCT1, CCT2]; N-methylphosphoethanolamine cytidylyltransferase (EC 2.7.7.57)
   note: natural substrates
   ids: KEGG R01890; MetaCyc 2.7.7.15-RXN; SABIO-RK 1949; BRENDA BR47864
5. CDP-choline + 1,2-diacyl-sn-glycerol = CMP + a phosphatidylcholine
   enzyme: ethanolaminephosphotransferase (EC 2.7.8.1) [Homo sapiens CEPT1, SELENOI; Mus musculus Cept1, Selenoi; Saccharomyces cerevisiae S288C EPT1; Arabidopsis thaliana AAPT1, AAPT2]; diacylglycerol cholinephosphotransferase (EC 2.7.8.2) [Homo sapiens CEPT1, CHPT1; Mus musculus Cept1, Chpt1; Saccharomyces cerevisiae S288C CPT1, EPT1; Arabidopsis thaliana AAPT1, AAPT2]
   note: natural substrates
   ids: KEGG R01321; MetaCyc RXN-5781; SABIO-RK 1535; BRENDA BR47989
Gene names in square brackets are Swiss-Prot proteins with that EC number.

Pathway: phosphatidylcholine biosynthesis II (MetaCyc pathway; reactions matched in BKMS-react)